A KEGG ortholog group

## Functional classification
KEGG Orthology (KO) > Brite Hierarchies > Protein families: signaling and cellular processes > Cytokines and neuropeptides
Cytokines and neuropeptides > Cytokines > Chemokines

Name of this ortholog: protein GPR15L
KEGG ortholog K25387
Symbol: GPR15L

## Genes in model organisms
Homo sapiens (human): GPR15LG
Mus musculus (house mouse): Gpr15lg
Rattus norvegicus (rat): Gpr15lg

## References
Pan W et al. CSBF/C10orf99, a novel potential cytokine, inhibits colon cancer cell growth through inducing G1 arrest. Sci Rep 4:6812 (2014) doi:10.1038/srep06812
